Pathway figure: Wilms' tumor 1 (WT1) contributes to metanephric mesenchyme self-renewal and its differentiation
Paper: Towards an understanding of kidney diseases associated with WT1 mutations. Lihua Dong, et al. Kidney Int. 2015 Oct;88(4):684-690. PMC4687464, F2
Text mining of the figure suggests these Homo sapiens genes: BMPER, WT1, HOXD11, SIX2, BMP4, BMP7, SALL1, PAX2, WNT9B, GAS1, WNT4, LHX1

Caption: Wilms' tumor 1 (WT1) contributes to metanephric mesenchyme self-renewal and its differentiation. WT1, Sall1, Pax2, Six2, and Hoxd11 are individually required for survival and self-renewal of metanephric mesenchyme (MM). Among them, WT1 is upstream of Sall1 and Pax2 transcription factors. BMP4 induces the apoptosis of MM; however, BMP7 promotes the MM differentiation. In balance of the BMP-pSMAD signaling in MM, WT1 directly regulates Bmper, a BMP-pSMAD inhibitor, and activates the FGF signaling pathway via regulating Fgf20/Fgf16 and Gas1 expression to antagonize BMP-pSMAD signaling for the survival and self-renewal of MM. High expression level of Wnt9b beneath the ureteric tip increases the Wnt singling activity nearing the MM; there, the β-catenin-LEF/TCF complex works together with Six2 and WT1 activating the critical differentiation factors, Fgf8 and Wnt4, to form pre-tubular aggregate (PTA). Signals produced by PTA promote the mesenchyme–epithelial transition (MET) to form renal vesicles. The proximal part of the renal vesicle expressing Wt1 will develop into the epithelial cells of the glomerulus and the distal part of the renal vesicle expressing Lhx1 will develop into the epithelial cells of the nephron tubule.
